serine racemase
Rhea reaction RHEA:10980

Enzyme classification: EC 5.1.1.18, serine racemase
Equation: L-serine = D-serine
Left side:
- L-serine [L-serine zwitterion]: CHEBI:33384; formula C3H7NO3, charge 0; SMILES [NH3+][C@@H](CO)C(=O)[O-]
Right side:
- D-serine [D-serine zwitterion]: CHEBI:35247; formula C3H7NO3, charge 0; SMILES [NH3+][C@H](CO)C(=O)[O-]
Reaction SMILES (left to right): [NH3+][C@@H](CO)C(=O)[O-]>>[NH3+][C@H](CO)C(=O)[O-]
Status: approved, chemically balanced.
Gene Ontology function: GO:0030378 serine racemase activity
Cross-references: MetaCyc 5.1.1.18-RXN; Reactome R-HSA-9014766.5; KEGG R00589
Specific form of: an L-alpha-amino acid = a D-alpha-amino acid (RHEA:18317)

Enzymes curated in Swiss-Prot (15 proteins, 14 organisms):
- Aeromonas hydrophila subsp. hydrophila (strain ATCC 7966 / DSM 30187 / BCRC 13018 / CCUG 14551 / JCM 1027 / KCTC 2358 / NCIMB 9240 / NCTC 8049): bsr, Broad specificity amino-acid racemase (A0KLG5; experimental; PMID:24419381)
- Arabidopsis thaliana (Mouse-ear cress): SR, Serine racemase (Q2PGG3; physiological direction left-to-right and right-to-left; experimental; PMID:16483618)
- Bacillus subtilis (strain 168): racX, Broad specificity amino-acid racemase RacX (P32960; experimental; PMID:28894939)
- Dictyostelium discoideum (Social amoeba): srr, Serine racemase (Q54HH2; experimental; PMID:22311068)
- Enterococcus gallinarum: vanT, Serine/alanine racemase (Q9X3P3; experimental; PMID:10209740, PMID:10878136)
- Homo sapiens (Human): SRR, Serine racemase (Q9GZT4; experimental; PMID:20106978, PMID:23391306, PMID:29277459)
- Mus musculus (Mouse): Srr, Serine racemase (Q9QZX7; experimental; PMID:10557334, PMID:12393813, PMID:12515328, PMID:15536068)
- Oryza sativa subsp. japonica (Rice): SERR, Serine racemase (Q7XSN8; physiological direction left-to-right; experimental; PMID:19249065, PMID:20564571)
- Pyrococcus horikoshii (strain ATCC 700860 / DSM 12428 / JCM 9974 / NBRC 100139 / OT-3): PH0782, Alanine/serine racemase (O58478; experimental; PMID:30038603)
- Rattus norvegicus (Rat): Srr, Serine racemase (Q76EQ0; experimental; PMID:20106978)
- Schizosaccharomyces pombe (strain 972 / ATCC 24843) (Fission yeast): sry1, Serine racemase (O59791; experimental; PMID:19640845)
- Vibrio cholerae serotype O1 (strain ATCC 39315 / El Tor Inaba N16961): bsrV, Broad specificity amino-acid racemase (Q9KSE5; experimental; PMID:24419381); alr1, Alanine racemase (Q9KUY6; experimental; PMID:24419381)
- Bos taurus (Bovine): SRR, Serine racemase (A0JNI4; by similarity)
- Oryza sativa subsp. indica (Rice): OsI_16936, Serine racemase (A2XWA9; by similarity)

Literature: PMID:20106978, PMID:15536068, PMID:23112234, PMID:24419381, PMID:19155267, PMID:19640845, PMID:24314397, PMID:23269477
